pathway: Fatty acid biosynthesis

ModelSEED model template for archaea, version 6. Each reaction is followed by the functional roles that bring it into a model.

NADH + 2 H+ + But-2-enoyl-[acyl-carrier protein] => NAD + Butyryl-ACP (rxn05322; conditional)
  requires: Enoyl-[acyl-carrier-protein] reductase [NADH] (EC 1.3.1.9) OR Enoyl-[acyl-carrier-protein] reductase [FMN, NADH] (EC 1.3.1.9), FabK => refractory to triclosan OR Enoyl-[acyl-carrier-protein] reductase [NADH] (EC 1.3.1.9), FabV => refractory to triclosan OR Enoyl-[acyl-carrier-protein] reductase of FASI (EC 1.3.1.9)
NADH + 2 H+ + (2E)-Tetradecenoyl-[acp] => NAD + Myristoyl-ACP (rxn05323; conditional)
  requires: Enoyl-[acyl-carrier-protein] reductase [NADH] (EC 1.3.1.9) OR Enoyl-[acyl-carrier-protein] reductase [FMN, NADH] (EC 1.3.1.9), FabK => refractory to triclosan OR Enoyl-[acyl-carrier-protein] reductase [NADH] (EC 1.3.1.9), FabV => refractory to triclosan OR Enoyl-[acyl-carrier-protein] reductase of FASI (EC 1.3.1.9)
NADH + 2 H+ + (2E)-Dodecenoyl-[acp] => NAD + Dodecanoyl-ACP (rxn05324; conditional)
  requires: Enoyl-[acyl-carrier-protein] reductase [NADH] (EC 1.3.1.9) OR Enoyl-[acyl-carrier-protein] reductase [FMN, NADH] (EC 1.3.1.9), FabK => refractory to triclosan OR Enoyl-[acyl-carrier-protein] reductase [NADH] (EC 1.3.1.9), FabV => refractory to triclosan OR Enoyl-[acyl-carrier-protein] reductase of FASI (EC 1.3.1.9)
NADH + H+ + (2E)-Octenoyl-[acp] => NAD + Octanoyl-ACP (rxn05325; conditional)
  requires: Enoyl-[acyl-carrier-protein] reductase [NADH] (EC 1.3.1.9) OR Enoyl-[acyl-carrier-protein] reductase [FMN, NADH] (EC 1.3.1.9), FabK => refractory to triclosan OR Enoyl-[acyl-carrier-protein] reductase [NADH] (EC 1.3.1.9), FabV => refractory to triclosan OR Enoyl-[acyl-carrier-protein] reductase of FASI (EC 1.3.1.9)
NADH + H+ + (2E)-Hexenoyl-[acp] => NAD + Hexanoyl-ACP (rxn05326; conditional)
  requires: Enoyl-[acyl-carrier-protein] reductase [NADH] (EC 1.3.1.9) OR Enoyl-[acyl-carrier-protein] reductase [FMN, NADH] (EC 1.3.1.9), FabK => refractory to triclosan OR Enoyl-[acyl-carrier-protein] reductase [NADH] (EC 1.3.1.9), FabV => refractory to triclosan OR Enoyl-[acyl-carrier-protein] reductase of FASI (EC 1.3.1.9)
NADH + 2 H+ + (2E)-Decenoyl-[acp] => NAD + Decanoyl-ACP (rxn05327; conditional)
  requires: Enoyl-[acyl-carrier-protein] reductase [NADH] (EC 1.3.1.9) OR Enoyl-[acyl-carrier-protein] reductase [FMN, NADH] (EC 1.3.1.9), FabK => refractory to triclosan OR Enoyl-[acyl-carrier-protein] reductase [NADH] (EC 1.3.1.9), FabV => refractory to triclosan OR Enoyl-[acyl-carrier-protein] reductase of FASI (EC 1.3.1.9)
(2E)-Decenoyl-[acp] <=> cis-3-Decenoyl-[acyl-carrier protein] (rxn07455; conditional)
  requires: 3-hydroxyacyl-[acyl-carrier-protein] dehydratase, FabA form (EC 4.2.1.59) OR 3-hydroxyacyl-[acyl-carrier-protein] dehydratase, FabA form (EC 4.2.1.59) @ Trans-2-decenoyl-[acyl-carrier-protein] isomerase (EC 5.3.3.14) OR trans-2-decenoyl-[acyl-carrier protein] isomerase (EC 5.3.3.14)
NADH + H+ + (2E)-Hexadecenoyl-[acp] => NAD + hexadecanoyl-acp (rxn05328; conditional)
  requires: Enoyl-[acyl-carrier-protein] reductase [NADH] (EC 1.3.1.9) OR Enoyl-[acyl-carrier-protein] reductase [FMN, NADH] (EC 1.3.1.9), FabK => refractory to triclosan OR Enoyl-[acyl-carrier-protein] reductase [NADH] (EC 1.3.1.9), FabV => refractory to triclosan OR Enoyl-[acyl-carrier-protein] reductase of FASI (EC 1.3.1.9)
(R)-3-Hydroxybutanoyl-[acyl-carrier protein] <=> H2O + But-2-enoyl-[acyl-carrier protein] (rxn05329; conditional)
  requires: 3-hydroxyacyl-[acyl-carrier-protein] dehydratase, FabA form (EC 4.2.1.59) OR 3-hydroxyacyl-[acyl-carrier-protein] dehydratase, FabZ form (EC 4.2.1.59)
D-3-Hydroxyhexanoyl-[acp] <=> H2O + (2E)-Hexenoyl-[acp] (rxn05330; conditional)
  requires: 3-hydroxyacyl-[acyl-carrier-protein] dehydratase, FabA form (EC 4.2.1.59) OR 3-hydroxyacyl-[acyl-carrier-protein] dehydratase, FabZ form (EC 4.2.1.59)
D-3-Hydroxydodecanoyl-[acp] <=> H2O + (2E)-Dodecenoyl-[acp] (rxn05331; conditional)
  requires: 3-hydroxyacyl-[acyl-carrier-protein] dehydratase, FabA form (EC 4.2.1.59) OR 3-hydroxyacyl-[acyl-carrier-protein] dehydratase, FabZ form (EC 4.2.1.59)
R-3-hydroxypalmitoyl-acyl-carrierprotein- <=> H2O + (2E)-Hexadecenoyl-[acp] (rxn05332; conditional)
  requires: 3-hydroxyacyl-[acyl-carrier-protein] dehydratase, FabA form (EC 4.2.1.59) OR 3-hydroxyacyl-[acyl-carrier-protein] dehydratase, FabZ form (EC 4.2.1.59)
(R)-3-Hydroxydecanoyl-[acyl-carrier protein] <=> H2O + H+ + (2E)-Decenoyl-[acp] (rxn05333; conditional)
  requires: 3-hydroxyacyl-[acyl-carrier-protein] dehydratase, FabA form (EC 4.2.1.59) OR 3-hydroxyacyl-[acyl-carrier-protein] dehydratase, FabZ form (EC 4.2.1.59)
(R)-3-Hydroxyoctanoyl-[acyl-carrier protein] <=> H2O + (2E)-Octenoyl-[acp] (rxn05334; conditional)
  requires: 3-hydroxyacyl-[acyl-carrier-protein] dehydratase, FabA form (EC 4.2.1.59) OR 3-hydroxyacyl-[acyl-carrier-protein] dehydratase, FabZ form (EC 4.2.1.59)
HMA <=> H2O + (2E)-Tetradecenoyl-[acp] (rxn05335; conditional)
  requires: 3-hydroxyacyl-[acyl-carrier-protein] dehydratase, FabA form (EC 4.2.1.59) OR 3-hydroxyacyl-[acyl-carrier-protein] dehydratase, FabZ form (EC 4.2.1.59)
NADP + R-3-hydroxypalmitoyl-acyl-carrierprotein- <=> NADPH + 3-oxohexadecanoyl-acp (rxn05336; conditional)
  requires: 3-oxoacyl-[acyl-carrier protein] reductase (EC 1.1.1.100) OR 3-oxoacyl-[acyl-carrier protein] reductase (EC 1.1.1.100), FadG OR 3-oxoacyl-[ACP] reductase (EC 1.1.1.100) FadG2, NOT involved in fatty acid synthesis OR 3-oxoacyl-[ACP] reductase (EC 1.1.1.100) OR 3-oxoacyl-[acyl-carrier-protein] reductase of FASI (EC 1.1.1.100) OR 3-oxoacyl reductase (EC 1.1.1.100)
NADP + D-3-Hydroxyhexanoyl-[acp] <=> NADPH + 3-Oxohexanoyl-[acp] (rxn05337; conditional)
  requires: 3-oxoacyl-[acyl-carrier protein] reductase (EC 1.1.1.100) OR 3-oxoacyl-[acyl-carrier protein] reductase (EC 1.1.1.100), FadG OR 3-oxoacyl-[ACP] reductase (EC 1.1.1.100) FadG2, NOT involved in fatty acid synthesis OR 3-oxoacyl-[ACP] reductase (EC 1.1.1.100) OR 3-oxoacyl-[acyl-carrier-protein] reductase of FASI (EC 1.1.1.100) OR 3-oxoacyl reductase (EC 1.1.1.100)
NADP + (R)-3-Hydroxydecanoyl-[acyl-carrier protein] <=> NADPH + H+ + 3-oxodecanoyl-acp (rxn05338; conditional)
  requires: 3-oxoacyl-[acyl-carrier protein] reductase (EC 1.1.1.100) OR 3-oxoacyl-[acyl-carrier protein] reductase (EC 1.1.1.100), FadG OR 3-oxoacyl-[ACP] reductase (EC 1.1.1.100) FadG2, NOT involved in fatty acid synthesis OR 3-oxoacyl-[ACP] reductase (EC 1.1.1.100) OR 3-oxoacyl-[acyl-carrier-protein] reductase of FASI (EC 1.1.1.100) OR 3-oxoacyl reductase (EC 1.1.1.100)
NADP + (R)-3-Hydroxybutanoyl-[acyl-carrier protein] <=> NADPH + Acetoacetyl-ACP (rxn05339; conditional)
  requires: 3-oxoacyl-[acyl-carrier protein] reductase (EC 1.1.1.100) OR 3-oxoacyl-[acyl-carrier protein] reductase (EC 1.1.1.100), FadG OR 3-oxoacyl-[ACP] reductase (EC 1.1.1.100) FadG2, NOT involved in fatty acid synthesis OR 3-oxoacyl-[ACP] reductase (EC 1.1.1.100) OR 3-oxoacyl-[acyl-carrier-protein] reductase of FASI (EC 1.1.1.100) OR 3-oxoacyl reductase (EC 1.1.1.100)
NADP + D-3-Hydroxydodecanoyl-[acp] <=> NADPH + 3-oxododecanoyl-acp (rxn05340; conditional)
  requires: 3-oxoacyl-[acyl-carrier protein] reductase (EC 1.1.1.100) OR 3-oxoacyl-[acyl-carrier protein] reductase (EC 1.1.1.100), FadG OR 3-oxoacyl-[ACP] reductase (EC 1.1.1.100) OR 3-oxoacyl-[acyl-carrier-protein] reductase of FASI (EC 1.1.1.100) OR 3-oxoacyl reductase (EC 1.1.1.100)
NADP + (R)-3-Hydroxyoctanoyl-[acyl-carrier protein] <=> NADPH + H+ + 3-oxooctanoyl-acp (rxn05341; conditional)
  requires: 3-oxoacyl-[acyl-carrier protein] reductase (EC 1.1.1.100) OR 3-oxoacyl-[acyl-carrier protein] reductase (EC 1.1.1.100), FadG OR 3-oxoacyl-[ACP] reductase (EC 1.1.1.100) FadG2, NOT involved in fatty acid synthesis OR 3-oxoacyl-[ACP] reductase (EC 1.1.1.100) OR 3-oxoacyl-[acyl-carrier-protein] reductase of FASI (EC 1.1.1.100) OR 3-oxoacyl reductase (EC 1.1.1.100)
NADP + HMA <=> NADPH + 3-oxotetradecanoyl-acp (rxn05342; conditional)
  requires: 3-oxoacyl-[acyl-carrier protein] reductase (EC 1.1.1.100) OR 3-oxoacyl-[acyl-carrier protein] reductase (EC 1.1.1.100), FadG OR 3-oxoacyl-[ACP] reductase (EC 1.1.1.100) OR 3-oxoacyl-[acyl-carrier-protein] reductase of FASI (EC 1.1.1.100) OR 3-oxoacyl reductase (EC 1.1.1.100)
Acetyl-CoA + ACP <=> CoA + Acetyl-ACP (rxn05349; conditional)
  requires: Acyl carrier protein OR [Acyl-carrier-protein] acetyl transferase of FASI (EC 2.3.1.38)
Malonyl-acyl-carrierprotein- + Acetyl-ACP => CO2 + Acetoacetyl-ACP + ACP (rxn05347; conditional)
  requires: (3-oxoacyl-[acyl-carrier-protein] synthase, KASII (EC 2.3.1.41) AND 3-oxoacyl-[acyl-carrier-protein] synthase, KASIII (EC 2.3.1.41)) OR 3-oxoacyl-[acyl-carrier-protein] synthase, KASI (EC 2.3.1.41) OR FIG138576: 3-oxoacyl-[ACP] synthase (EC 2.3.1.41) OR 3-oxoacyl-[acyl-carrier-protein] synthase of FASI (EC 2.3.1.41) OR 3-oxoacyl-[acyl-carrier-protein] synthase II (EC 2.3.1.41) OR 3-oxoacyl-[acyl-carrier-protein] synthase, KASII (EC 2.3.1.179) OR 3-oxoacyl-(acyl carrier protein) synthase (EC 2.3.1.41) OR 3-oxoacyl-[ACP] synthase (EC 2.3.1.41) FabV like OR 3-oxoacyl-[ACP] synthase
NADPH + 2 H+ + (2E)-Tetradecenoyl-[acp] => NADP + Myristoyl-ACP (rxn05351; conditional)
  requires: Enoyl-[acyl-carrier-protein] reductase [NADPH] (EC 1.3.1.10) OR Enoyl-[acyl-carrier-protein] reductase [NADPH, Si-specific] (EC 1.3.1.10) OR Enoyl-[acyl-carrier-protein] reductase [NADPH] (EC 1.3.1.104), FabL
NADPH + H+ + (2E)-Octenoyl-[acp] => NADP + Octanoyl-ACP (rxn05352; conditional)
  requires: Enoyl-[acyl-carrier-protein] reductase [NADPH] (EC 1.3.1.10) OR Enoyl-[acyl-carrier-protein] reductase [NADPH, Si-specific] (EC 1.3.1.10) OR Enoyl-[acyl-carrier-protein] reductase [NADPH] (EC 1.3.1.104), FabL
NADPH + 2 H+ + But-2-enoyl-[acyl-carrier protein] => NADP + Butyryl-ACP (rxn05353; conditional)
  requires: Enoyl-[acyl-carrier-protein] reductase [NADPH] (EC 1.3.1.10) OR Enoyl-[acyl-carrier-protein] reductase [NADPH, Si-specific] (EC 1.3.1.10) OR Enoyl-[acyl-carrier-protein] reductase [NADPH] (EC 1.3.1.104), FabL
NADPH + H+ + (2E)-Hexadecenoyl-[acp] => NADP + hexadecanoyl-acp (rxn05354; conditional)
  requires: Enoyl-[acyl-carrier-protein] reductase [NADPH] (EC 1.3.1.10) OR Enoyl-[acyl-carrier-protein] reductase [NADPH, Si-specific] (EC 1.3.1.10)
NADPH + 2 H+ + (2E)-Dodecenoyl-[acp] => NADP + Dodecanoyl-ACP (rxn05355; conditional)
  requires: Enoyl-[acyl-carrier-protein] reductase [NADPH] (EC 1.3.1.10) OR Enoyl-[acyl-carrier-protein] reductase [NADPH, Si-specific] (EC 1.3.1.10) OR Enoyl-[acyl-carrier-protein] reductase [NADPH] (EC 1.3.1.104), FabL
NADPH + 2 H+ + (2E)-Decenoyl-[acp] => NADP + Decanoyl-ACP (rxn05356; conditional)
  requires: Enoyl-[acyl-carrier-protein] reductase [NADPH] (EC 1.3.1.10) OR Enoyl-[acyl-carrier-protein] reductase [NADPH, Si-specific] (EC 1.3.1.10) OR Enoyl-[acyl-carrier-protein] reductase [NADPH] (EC 1.3.1.104), FabL
NADPH + H+ + (2E)-Hexenoyl-[acp] => NADP + Hexanoyl-ACP (rxn05357; conditional)
  requires: Enoyl-[acyl-carrier-protein] reductase [NADPH] (EC 1.3.1.10) OR Enoyl-[acyl-carrier-protein] reductase [NADPH, Si-specific] (EC 1.3.1.10) OR Enoyl-[acyl-carrier-protein] reductase [NADPH] (EC 1.3.1.104), FabL
CoA + H+ + hexadecanoyl-acp <=> Palmitoyl-CoA + ACP (rxn05458; conditional)
  requires: Malonyl CoA-acyl carrier protein transacylase (EC 2.3.1.39)
H+ + Malonyl-CoA + ACP <=> CoA + Malonyl-acyl-carrierprotein- (rxn05465; conditional)
  requires: Malonyl CoA-acyl carrier protein transacylase (EC 2.3.1.39) AND Acyl carrier protein
Octanoyl-ACP + Malonyl-acyl-carrierprotein- => CO2 + 3-oxodecanoyl-acp + ACP (rxn05343; conditional)
  requires: (3-oxoacyl-[acyl-carrier-protein] synthase, KASII (EC 2.3.1.41) AND 3-oxoacyl-[acyl-carrier-protein] synthase, KASIII (EC 2.3.1.41)) OR 3-oxoacyl-[acyl-carrier-protein] synthase, KASI (EC 2.3.1.41) OR 3-oxoacyl-[acyl-carrier-protein] synthase of FASI (EC 2.3.1.41) OR 3-oxoacyl-[acyl-carrier-protein] synthase II (EC 2.3.1.41) OR 3-oxoacyl-[acyl-carrier-protein] synthase, KASII (EC 2.3.1.179) OR 3-oxoacyl-(acyl carrier protein) synthase (EC 2.3.1.41) OR 3-oxoacyl-[ACP] synthase (EC 2.3.1.41) FabV like OR 3-oxoacyl-[ACP] synthase
H2O + hexadecanoyl-acp => Palmitate + ACP (rxn06033; conditional)
  requires: Acyl-ACP thioesterase OR Acyl-acyl carrier protein thioesterase (EC 3.1.2.14)
H2O + Octadecenoyl-ACP => Oleate + ACP (rxn06251; conditional)
H2O + Dodecanoyl-ACP => H+ + ddca + ACP (rxn06556; conditional)
  requires: Acyl-ACP thioesterase
NADPH + H+ + 3-Oxostearoyl-[acp] <=> NADP + 3-Hydroxystearoyl-[acp] (rxn07577; conditional)
3-Hydroxystearoyl-[acp] <=> H2O + (2E)-Octadecenoyl-[acp] (rxn07578; conditional)
NADH + H+ + (2E)-Octadecenoyl-[acp] <=> NAD + Stearoyl-[acyl-carrier protein] (rxn07579; conditional)
H2O + Decanoyl-ACP => H+ + Decanoate + ACP (rxn08433; conditional)
  requires: Acyl-ACP thioesterase
H2O + Myristoyl-ACP => H+ + Myristic acid + ACP (rxn08434; conditional)
H2O + Octanoyl-ACP => H+ + octanoate + ACP (rxn08438; conditional)
  requires: Acyl-ACP thioesterase
H2O + Octadecanoyl-ACP => ocdca + ACP (rxn09456; conditional)
Myristoyl-ACP + Malonyl-acyl-carrierprotein- => CO2 + 3-oxohexadecanoyl-acp + ACP (rxn05344; conditional)
  requires: (3-oxoacyl-[acyl-carrier-protein] synthase, KASII (EC 2.3.1.41) AND 3-oxoacyl-[acyl-carrier-protein] synthase, KASIII (EC 2.3.1.41)) OR 3-oxoacyl-[acyl-carrier-protein] synthase, KASI (EC 2.3.1.41) OR FIG138576: 3-oxoacyl-[ACP] synthase (EC 2.3.1.41) OR 3-oxoacyl-[acyl-carrier-protein] synthase of FASI (EC 2.3.1.41) OR 3-oxoacyl-[acyl-carrier-protein] synthase II (EC 2.3.1.41) OR 3-oxoacyl-[acyl-carrier-protein] synthase, KASII (EC 2.3.1.179) OR 3-oxoacyl-(acyl carrier protein) synthase (EC 2.3.1.41) OR 3-oxoacyl-[ACP] synthase (EC 2.3.1.41) FabV like OR 3-oxoacyl-[ACP] synthase
Dodecanoyl-ACP + Malonyl-acyl-carrierprotein- => CO2 + 3-oxotetradecanoyl-acp + ACP (rxn05345; conditional)
  requires: (3-oxoacyl-[acyl-carrier-protein] synthase, KASII (EC 2.3.1.41) AND 3-oxoacyl-[acyl-carrier-protein] synthase, KASIII (EC 2.3.1.41)) OR 3-oxoacyl-[acyl-carrier-protein] synthase, KASI (EC 2.3.1.41) OR 3-oxoacyl-[acyl-carrier-protein] synthase of FASI (EC 2.3.1.41) OR 3-oxoacyl-[acyl-carrier-protein] synthase II (EC 2.3.1.41) OR 3-oxoacyl-[acyl-carrier-protein] synthase, KASII (EC 2.3.1.179) OR 3-oxoacyl-(acyl carrier protein) synthase (EC 2.3.1.41) OR 3-oxoacyl-[ACP] synthase (EC 2.3.1.41) FabV like OR 3-oxoacyl-[ACP] synthase
Butyryl-ACP + Malonyl-acyl-carrierprotein- => CO2 + 3-Oxohexanoyl-[acp] + ACP (rxn05346; conditional)
  requires: (3-oxoacyl-[acyl-carrier-protein] synthase, KASII (EC 2.3.1.41) AND 3-oxoacyl-[acyl-carrier-protein] synthase, KASIII (EC 2.3.1.41)) OR 3-oxoacyl-[acyl-carrier-protein] synthase, KASI (EC 2.3.1.41) OR FIG138576: 3-oxoacyl-[ACP] synthase (EC 2.3.1.41) OR 3-oxoacyl-[acyl-carrier-protein] synthase of FASI (EC 2.3.1.41) OR 3-oxoacyl-[acyl-carrier-protein] synthase II (EC 2.3.1.41) OR 3-oxoacyl-[acyl-carrier-protein] synthase, KASII (EC 2.3.1.179) OR 3-oxoacyl-(acyl carrier protein) synthase (EC 2.3.1.41) OR 3-oxoacyl-[ACP] synthase (EC 2.3.1.41) FabV like OR 3-oxoacyl-[ACP] synthase OR 3-oxoacyl-(acyl-carrier-protein) synthase II OR 3-oxoacyl-(acyl-carrier-protein) synthase
Decanoyl-ACP + Malonyl-acyl-carrierprotein- => CO2 + 3-oxododecanoyl-acp + ACP (rxn05348; conditional)
  requires: (3-oxoacyl-[acyl-carrier-protein] synthase, KASII (EC 2.3.1.41) AND 3-oxoacyl-[acyl-carrier-protein] synthase, KASIII (EC 2.3.1.41)) OR 3-oxoacyl-[acyl-carrier-protein] synthase, KASI (EC 2.3.1.41) OR 3-oxoacyl-[acyl-carrier-protein] synthase of FASI (EC 2.3.1.41) OR 3-oxoacyl-[acyl-carrier-protein] synthase II (EC 2.3.1.41) OR 3-oxoacyl-[acyl-carrier-protein] synthase, KASII (EC 2.3.1.179) OR 3-oxoacyl-(acyl carrier protein) synthase (EC 2.3.1.41) OR 3-oxoacyl-[ACP] synthase (EC 2.3.1.41) FabV like OR 3-oxoacyl-[ACP] synthase
H+ + Hexanoyl-ACP + Malonyl-acyl-carrierprotein- => CO2 + 3-oxooctanoyl-acp + ACP (rxn05350; conditional)
  requires: (3-oxoacyl-[acyl-carrier-protein] synthase, KASII (EC 2.3.1.41) AND 3-oxoacyl-[acyl-carrier-protein] synthase, KASIII (EC 2.3.1.41)) OR 3-oxoacyl-[acyl-carrier-protein] synthase, KASI (EC 2.3.1.41) OR FIG138576: 3-oxoacyl-[ACP] synthase (EC 2.3.1.41) OR 3-oxoacyl-[acyl-carrier-protein] synthase of FASI (EC 2.3.1.41) OR 3-oxoacyl-[acyl-carrier-protein] synthase II (EC 2.3.1.41) OR 3-oxoacyl-[acyl-carrier-protein] synthase, KASII (EC 2.3.1.179) OR 3-oxoacyl-(acyl carrier protein) synthase (EC 2.3.1.41) OR 3-oxoacyl-[ACP] synthase (EC 2.3.1.41) FabV like OR 3-oxoacyl-[ACP] synthase OR 3-oxoacyl-(acyl-carrier-protein) synthase II OR 3-oxoacyl-(acyl-carrier-protein) synthase
Acetyl-CoA + Malonyl-acyl-carrierprotein- => CoA + CO2 + Acetoacetyl-ACP (rxn08766; gapfilling)
  requires: 3-oxoacyl-[acyl-carrier-protein] synthase, KASIII (EC 2.3.1.180)